Lamivudine Action Pathway (SMP0000742, PW000719)

Organism: Homo sapiens
Category: Metabolite Pathway / Drug Action

Description:
Lamivudine (also known as 3TC) is an antiretroviral drug that can be used to treat HIV/AIDS. Lamivudine is phosphorylated to lamivudine triphosphate (L-TP), which is its active metabolite. Lamivudine triphosphate (L-TP) can bind and inhibit the HIV reverse transcriptase as well as HBV polymerase, which lead to DNA chain termination.

Reactions and transport:
1. Adenosine triphosphate => Pyrophosphate + Adenosine monophosphate; in Nucleus
2. Lamivudine => Lamivudine-triphosphate

Metabolites:
Adenosine monophosphate; Adenosine triphosphate; Lamivudine; Lamivudine-triphosphate; Pyrophosphate